Pathway: protoporphyrin-IX biosynthesis
Organism: Methanoculleus marisnigri (strain ATCC 35101 / DSM 1498 / JR1)

Class: Porphyrin-containing compound metabolism

Sub-pathway: 5-aminolevulinate from L-glutamyl-tRNA(Glu)
Step 1 of 2: Glutamyl-tRNA reductase, gene hemA (Memar_0980), UniProt A3CU63, EC 1.2.1.70
  (S)-4-amino-5-oxopentanoate + tRNA(Glu) + NADP(+) = L-glutamyl-tRNA(Glu) + NADPH + H(+) [RHEA:12344]
  Function: Catalyzes the NADPH-dependent reduction of glutamyl-tRNA(Glu) to glutamate 1-semialdehyde (GSA).
  Evidence for the pathway: by sequence model
Step 2 of 2: Glutamate-1-semialdehyde 2,1-aminomutase, gene hemL (Memar_0982), UniProt A3CU65, EC 5.4.3.8
  (S)-4-amino-5-oxopentanoate = 5-aminolevulinate [RHEA:14265]
  Cofactors: pyridoxal 5'-phosphate
  Location: Cytoplasm
  Evidence for the pathway: by sequence model
